Glycan: (Gal)1 (LFuc)1 (Man2Bromo)1 (Neu5Ac)1
KEGG glycan G07180

Properties
Mass: 842.6
Composition: (Gal)1 (LFuc)1 (Man2Bromo)1 (Neu5Ac)1

Cross-references
CCSD:
GlyTouCan: G05402BY
JCGGDB: JCGG-STR013014
